Targeting the Rho/ROCK pathway for normal tissue protection
Maintenance of radiation-induced intestinal fibrosis: Cellular and molecular features. Valérie Haydont, et al. World J Gastroenterol. 2007 May 21;13(19):2675-2683. PMC4147115, F5

Targeting the Rho/ROCK pathway for normal tissue protection. Molecular binding on receptor associated to heterotrimeric G-proteins activated Rho protein by a shift between Rho-guanosin diphosphate (Rho-GDP) to Rho-guanosin triphosphate (Rho-GTP). This activation of Rho induced in cascade Rho kinase activation. As a consequence immune response, fibrosis and vascular damage were modulated. Rho protein anchorage to cytoplasmic membrane depends on the isoprenylation. Geranylgeranyl pyrophosphate (GGPP) required for this post-translational modification come from cholesterol metabolism, and may be inhibited by statins.
